Pathway figure: The oxidative phase of the pentose phosphate pathway including 6-phosphogluconolactonase (Pgl), that converts 6-P-gluconololactone to gluconate-6-P
Paper: Metabolic reprogramming and flux to cell envelope precursors in a pentose phosphate pathway mutant increases MRSA resistance to β-lactam antibiotics. Merve S. Zeden, et al. bioRxiv. 2023 Mar 7:2023.03.03.530734. PMC10028837, F1
Text mining of the figure suggests these Homo sapiens genes: PURB, PURA, WNK3, HAL, TH, LTA, FOS

Caption: For reference, key glycolysis, TCA cycle, nucleotide and cell wall biosynthetic pathway intermediates are also shown. Fructose-6-P is fluxed from glycolysis to peptidoglycan (PG), wall teichoic acid (WTA) and lipoteichoic acid (LTA) via UDP-N-acetylglucosamine (UDP-GlcNAc) and UDP-N-acetylmuramic acid (UDP-MurNAc). Fosfomycin (FOS) targets MurA which together with MurB is required for the conversion of UDP-GlcNAc to UDP-MurNAc. Oxacillin (OX) targets the transpeptidase activity of the penicillin binding proteins required for PG crosslinking. The putative gluconate shunt involves the export of 6-phosphogluconolactone, which spontaneously degrades to gluconate before being transported into the cell by the gluconate permease GntP and phosphorylated by the gluconate kinase GntK. Schematic made using Biorender.com.
